# CYP11B1 (Cytochrome P450 11B1, mitochondrial, P15538), Homo sapiens

Lipid metabolism enzyme curated in SwissLipids (SLP:000001197). Curated reactions: 2.

- 11-deoxycortisol + 2 H+ + O2 + 2 reduced [adrenodoxin] => cortisol + 2 oxidized [adrenodoxin] + H2O [RHEA:46101]
- 2 reduced [adrenodoxin] + O2 + 21-hydroxyprogesterone + 2 H+ => H2O + corticosterone + 2 oxidized [adrenodoxin] [RHEA:46105]